RHEA:24698: Kdo2-lipid A phosphoethanolamine 7''-transferase

Enzyme classification: EC 2.7.8.42, Kdo2-lipid A phosphoethanolamine 7''-transferase
Equation: alpha-Kdo-(2->4)-alpha-Kdo-(2->6)-lipid A (E. coli) + a 1,2-diacyl-sn-glycero-3-phosphoethanolamine = 7-O-[2-aminoethoxy(hydroxy)phosphoryl]-alpha-Kdo-(2->4)-alpha-Kdo-(2->6)-lipid A + a 1,2-diacyl-sn-glycerol
Left side:
- alpha-Kdo-(2->4)-alpha-Kdo-(2->6)-lipid A (E. coli) [(Kdo)2-lipid A(6−) (E. coli)]: CHEBI:58540; formula C110H196N2O39P2, charge -6; SMILES CCCCCCCCCCCCCC(=O)O[C@H](CCCCCCCCCCC)CC(=O)O[C@@H]1[C@@H](NC(=O)C[C@@H](CCCCCCCCCCC)OC(=O)CCCCCCCCCCC)[C@H](OC[C@H]2O[C@H](OP(=O)([O-])[O-])[C@H](NC(=O)C[C@H](O)CCCCCCCCCCC)[C@@H](OC(=O)C[C@H](O)CCCCCCCCCCC)[C@@H]2O)O[C@H](CO[C@]2(C(=O)[O-])C[C@@H](O[C@]3(C(=O)[O-])C[C@@H](O)[C@@H](O)[C@@H]([C@H](O)CO)O3)[C@@H](O)[C@@H]([C@H](O)CO)O2)[C@H]1OP(=O)([O-])[O-]
- a 1,2-diacyl-sn-glycero-3-phosphoethanolamine [1,2-diacyl-sn-glycero-3-phosphoethanolamine zwitterion]: CHEBI:64612; formula C7H12NO8PR2, charge 0; SMILES [1*]C(=O)OC[C@H](COP(=O)([O-])OCC[NH3+])OC([2*])=O
Right side:
- 7-O-[2-aminoethoxy(hydroxy)phosphoryl]-alpha-Kdo-(2->4)-alpha-Kdo-(2->6)-lipid A [phosphoethanolamine-Kdo2-lipid A(6−)]: CHEBI:60085; formula C112H202N3O42P3, charge -6; SMILES CCCCCCCCCCCCCC(=O)O[C@H](CCCCCCCCCCC)CC(=O)O[C@@H]1[C@@H](NC(=O)C[C@@H](CCCCCCCCCCC)OC(=O)CCCCCCCCCCC)[C@H](OC[C@H]2O[C@H](OP(=O)([O-])[O-])[C@H](NC(=O)C[C@H](O)CCCCCCCCCCC)[C@@H](OC(=O)C[C@H](O)CCCCCCCCCCC)[C@@H]2O)O[C@H](CO[C@]2(C(=O)[O-])C[C@@H](O[C@]3(C(=O)[O-])C[C@@H](O)[C@@H](O)[C@@H]([C@@H](CO)OP(=O)([O-])OCC[NH3+])O3)[C@@H](O)[C@@H]([C@H](O)CO)O2)[C@H]1OP(=O)([O-])[O-]
- a 1,2-diacyl-sn-glycerol [1,2-diacyl-sn-glycerol]: CHEBI:17815; formula C5H6O5R2, charge 0; SMILES [1*]C(=O)OC[C@H](CO)OC([2*])=O
Reaction SMILES (left to right): CCCCCCCCCCCCCC(=O)O[C@H](CCCCCCCCCCC)CC(=O)O[C@@H]1[C@@H](NC(=O)C[C@@H](CCCCCCCCCCC)OC(=O)CCCCCCCCCCC)[C@H](OC[C@H]2O[C@H](OP(=O)([O-])[O-])[C@H](NC(=O)C[C@H](O)CCCCCCCCCCC)[C@@H](OC(=O)C[C@H](O)CCCCCCCCCCC)[C@@H]2O)O[C@H](CO[C@]2(C(=O)[O-])C[C@@H](O[C@]3(C(=O)[O-])C[C@@H](O)[C@@H](O)[C@@H]([C@H](O)CO)O3)[C@@H](O)[C@@H]([C@H](O)CO)O2)[C@H]1OP(=O)([O-])[O-].[1*]C(=O)OC[C@H](COP(=O)([O-])OCC[NH3+])OC([2*])=O>>[H][C@]1([C@@H](CO)OP(=O)([O-])OCC[NH3+])O[C@@](O[C@@H]2C[C@](OC[C@H]3O[C@@H](OC[C@H]4O[C@H](OP(=O)([O-])[O-])[C@H](NC(=O)C[C@H](O)CCCCCCCCCCC)[C@@H](OC(=O)C[C@H](O)CCCCCCCCCCC)[C@@H]4O)[C@H](NC(=O)C[C@@H](CCCCCCCCCCC)OC(=O)CCCCCCCCCCC)[C@@H](OC(=O)C[C@@H](CCCCCCCCCCC)OC(=O)CCCCCCCCCCCCC)[C@@H]3OP(=O)([O-])[O-])(C(=O)[O-])O[C@]([H])([C@H](O)CO)[C@@H]2O)(C(=O)[O-])C[C@@H](O)[C@H]1O.[1*]C(=O)OC[C@H](CO)OC([2*])=O
Status: approved, chemically balanced.
Cross-references: EcoCyc RXN-16286; MetaCyc RXN-16286; KEGG R11204

Enzymes curated in Swiss-Prot (2 proteins, 2 organisms):
- Escherichia coli (strain K12): eptB, Kdo(2)-lipid A phosphoethanolamine 7''-transferase (P37661; experimental; PMID:15795227)
- Salmonella typhimurium (strain LT2 / SGSC1412 / ATCC 700720): eptB, Kdo(2)-lipid A phosphoethanolamine 7''-transferase (P43666; by similarity)

Literature: PMID:15795227, PMID:23659637, PMID:11042192
